Reaction: D-Xylose <-> D-Xylulose (SABIO-RK)

Arthrobacter sp.: xylose isomerase (EC 5.3.1.5).
  D-Xylose => D-Xylulose; rate law Michaelis-Menten; pH 8, 30 °C; kcat/Km(D-Xylose) 2700 M^-1 s^-1, concentration(Mg2+) 0.03 M, kcat 8.883 s^-1, Vmax 0.0002042 mol s^-1 g^-1, concentration(unknown compound) 0.005 to 0.02 mg/ml, concentration(D-Xylose) 0 to 0.1 M, Km(D-Xylose) 0.0033 M
  D-Xylose => D-Xylulose; rate law Competitive inhibition; pH 8, 30 °C; Ki(Xylitol) 0.0003 M, concentration(D-Xylose) 0.005 to 0.0142 M, concentration(Mg2+) 0.03 M, concentration(Xylitol) 0.00012 to 0.0005 M
  D-Xylose => D-Xylulose; rate law Mixed competitive inhibition; pH 8, 30 °C; Ki(D-Sorbitol) 0.0065 M, concentration(D-Sorbitol) 0.005 to 0.015 M, concentration(D-Xylose) 0.005 to 0.02 M, concentration(Mg2+) 0.03 M
  D-Xylose => D-Xylulose; rate law Competitive inhibition; pH 8, 30 °C; concentration(Mg2+) 0 to 0.03 M, Ki(Ca2+) 2e-06 M
  D-Xylose => D-Xylulose; rate law Activation; pH 8, 30 °C; Activation constant(Mg2+) 0.0001 M, concentration(D-Xylose) 0.0025 to 0.01 M, concentration(Mg2+) 5e-05 to 0.00015 M
Bacillus coagulans: xylose isomerase (EC 5.3.1.5).
  D-Xylulose => D-Xylose; rate law Michaelis-Menten; pH 7, 35 °C; kcat/Km(D-Xylulose) 1e+04 M^-1 s^-1, Km(D-Xylulose) 0.00014 ± 1.7e-05 M, kcat 1.4 ± 0.126 s^-1
Bacillus coagulans: xylose isomerase (EC 5.3.1.5), A0A290GAT0. Source: Kinetic studies of Mg(2+)-, Co(2+)- and Mn(2+)-activated D-xylose isomerases (PMID 1831974).
  D-Xylose => D-Xylulose; cofactor Mg2+; rate law Michaelis-Menten; pH 7, 35 °C; concentration(D-Xylose) 0.05 to 0.25 M, kcat 1.29 ± 0.029 s^-1, Km(D-Xylose) 0.000903 ± 4.5e-05 M, kcat/Km(D-Xylose) 1429 M^-1 s^-1
  D-Xylose => D-Xylulose; cofactor Co2+; rate law Michaelis-Menten; pH 7, 35 °C; kcat/Km(D-Xylose) 3289 M^-1 s^-1, Km(D-Xylose) 0.00038 ± 1.9e-05 M, concentration(D-Xylose) 0.05 to 0.25 M, kcat 1.25 ± 0.025 s^-1
  D-Xylose => D-Xylulose; cofactor Mg2+; rate law Michaelis-Menten; pH 7, 35 °C; concentration(D-Xylose) 0.05 to 0.25 M, kcat 7 ± 0.14 s^-1, kcat/Km(D-Xylose) 4094 M^-1 s^-1, Km(D-Xylose) 0.00171 ± 8.6e-05 M
  D-Xylulose => D-Xylose; cofactor Co2+; rate law Michaelis-Menten; pH 7, 35 °C; kcat 0.8 ± 0.072 s^-1, Km(D-Xylulose) 3.3e-05 ± 3.96e-06 M, kcat/Km(D-Xylulose) 2.667e+04 M^-1 s^-1
  D-Xylulose => D-Xylose; cofactor Mn2+; rate law Michaelis-Menten; pH 7, 35 °C; Km(D-Xylulose) 0.0004 ± 4.8e-05 M, kcat/Km(D-Xylulose) 2.75e+04 M^-1 s^-1, kcat 11 ± 0.99 s^-1
Lactobacillus brevis: xylose isomerase (EC 5.3.1.5).
  D-Xylose => D-Xylulose; pH 6, 26 °C; concentration(unknown compound) 0 to 6e-05 M, Kd(D-Xylose) 2.2e-06 M, concentration(Mn2+) 0.0005 M, Km(D-Xylulose) 6.7e-06 M
Lactobacillus brevis: xylose isomerase (EC 5.3.1.5), xylA (P29443). Source: Kinetic studies of Mg(2+)-, Co(2+)- and Mn(2+)-activated D-xylose isomerases (PMID 1831974).
  D-Xylose => D-Xylulose; cofactor Mg2+; rate law Michaelis-Menten; pH 6.5, 35 °C; Km(D-Xylose) 0.000555 ± 2.8e-05 M, kcat 0.273 ± 0.00546 s^-1, kcat/Km(D-Xylose) 492 M^-1 s^-1, concentration(D-Xylose) 0.05 to 0.25 M
  D-Xylose => D-Xylulose; cofactor Co2+; rate law Michaelis-Menten; pH 6.5, 35 °C; concentration(D-Xylose) 0.05 to 0.25 M, kcat/Km(D-Xylose) 1043 M^-1 s^-1, kcat 0.73 ± 0.015 s^-1, Km(D-Xylose) 0.0007 ± 3.5e-05 M
  D-Xylose => D-Xylulose; cofactor Mn2+; rate law Michaelis-Menten; pH 6.5, 35 °C; concentration(D-Xylose) 0.05 to 0.25 M, kcat 7.2 ± 0.144 s^-1, Km(D-Xylose) 0.0022 ± 0.00011 M, kcat/Km(D-Xylose) 3273 M^-1 s^-1
  D-Xylulose => D-Xylose; cofactor Mg2+; rate law Michaelis-Menten; pH 6.5, 35 °C; kcat 0.39 ± 0.035 s^-1, kcat/Km(D-Xylulose) 3545 M^-1 s^-1, Km(D-Xylulose) 0.00011 ± 1.3e-05 M
  D-Xylulose => D-Xylose; cofactor Co2+; rate law Michaelis-Menten; pH 6.5, 35 °C; kcat/Km(D-Xylulose) 7917 M^-1 s^-1, Km(D-Xylulose) 2.4e-05 ± 2.88e-06 M, kcat 0.19 ± 0.017 s^-1
  D-Xylulose => D-Xylose; cofactor Mn2+; rate law Michaelis-Menten; pH 6.5, 35 °C; kcat/Km(D-Xylulose) 1.391e+04 M^-1 s^-1, Km(D-Xylulose) 0.00069 ± 8.3e-05 M, kcat 9.6 ± 0.864 s^-1
Lactococcus lactis subsp. lactis: xylose isomerase (EC 5.3.1.5).
  D-Xylulose => D-Xylose; rate law Michaelis-Menten; pH 7.5, 35 °C; Km(D-Xylulose) 0.00022 ± 2.6e-05 M, kcat/Km(D-Xylulose) 4682 M^-1 s^-1, kcat 1.03 ± 0.093 s^-1
  D-Xylulose => D-Xylose; rate law Michaelis-Menten; pH 7.5, 35 °C; kcat 7.2 ± 0.648 s^-1, kcat/Km(D-Xylulose) 1.161e+04 M^-1 s^-1, Km(D-Xylulose) 0.00062 ± 7.4e-05 M
Lactococcus lactis subsp. lactis: xylose isomerase (EC 5.3.1.5), xylA (Q9CFG7). Source: Restoration of a defective Lactococcus lactis xylose isomerase (PMID 15240315).
  D-Xylose => D-Xylulose; recombinant; Vmax 2.5e-07 M s^-1, concentration(D-Xylose) 0.002 to 0.03 M, Km(D-Xylose) 0.00225 M, kcat 184 s^-1
  D-Xylose => D-Xylulose
Lactococcus lactis subsp. lactis: xylose isomerase (EC 5.3.1.5), xylA (Q9CFG7). Source: Kinetic studies of Mg(2+)-, Co(2+)- and Mn(2+)-activated D-xylose isomerases (PMID 1831974).
  D-Xylose => D-Xylulose; cofactor Mg2+; rate law Michaelis-Menten; pH 7.5, 35 °C; Km(D-Xylose) 0.0035 ± 0.000175 M, concentration(D-Xylose) 0.05 to 0.25 M, kcat/Km(D-Xylose) 626 M^-1 s^-1, kcat 2.19 ± 0.044 s^-1
  D-Xylose => D-Xylulose; cofactor Co2+; rate law Michaelis-Menten; pH 7.5, 35 °C; kcat 3.7 ± 0.074 s^-1, kcat/Km(D-Xylose) 716 M^-1 s^-1, concentration(D-Xylose) 0.05 to 0.25 M, Km(D-Xylose) 0.00265 ± 0.000133 M
  D-Xylose => D-Xylulose; cofactor Mn2+; rate law Michaelis-Menten; pH 7.5, 35 °C; concentration(D-Xylose) 0.05 to 0.25 M, Km(D-Xylose) 0.007 ± 0.00035 M, kcat/Km(D-Xylose) 1373 M^-1 s^-1, kcat 5.1 ± 0.102 s^-1
  D-Xylulose => D-Xylose; cofactor Co2+; rate law Michaelis-Menten; pH 7.5, 35 °C; kcat 0.99 ± 0.089 s^-1, Km(D-Xylulose) 0.0002 ± 2.4e-05 M, kcat/Km(D-Xylulose) 4950 M^-1 s^-1
Streptomyces sp.: xylose isomerase (EC 5.3.1.5). Source: Kinetic studies of Mg(2+)-, Co(2+)- and Mn(2+)-activated D-xylose isomerases (PMID 1831974).
  D-Xylose => D-Xylulose; cofactor Mn2+; rate law Michaelis-Menten; pH 8, 35 °C; Km(D-Xylose) 0.0073 ± 0.000365 M, kcat/Km(D-Xylose) 421 M^-1 s^-1, concentration(D-Xylose) 0.05 to 0.25 M, kcat 3.07 ± 0.061 s^-1
  D-Xylose => D-Xylulose; cofactor Co2+; rate law Michaelis-Menten; pH 8, 35 °C; kcat/Km(D-Xylose) 1222 M^-1 s^-1, concentration(D-Xylose) 0.05 to 0.25 M, Km(D-Xylose) 0.0032 ± 0.00016 M, kcat 3.91 ± 0.078 s^-1
  D-Xylose => D-Xylulose; cofactor Mg2+; rate law Michaelis-Menten; pH 8, 35 °C; concentration(D-Xylose) 0.05 to 0.25 M, Km(D-Xylose) 0.0031 ± 0.000155 M, kcat 8.4 ± 0.168 s^-1, kcat/Km(D-Xylose) 2710 M^-1 s^-1
  D-Xylulose => D-Xylose; cofactor Mg2+; rate law Michaelis-Menten; pH 8, 35 °C; kcat/Km(D-Xylulose) 2.108e+04 M^-1 s^-1, Km(D-Xylulose) 0.00037 ± 4.4e-05 M, kcat 7.8 ± 0.702 s^-1
  D-Xylulose => D-Xylose; cofactor Co2+; rate law Michaelis-Menten; pH 8, 35 °C; Km(D-Xylulose) 0.0009 ± 0.000108 M, kcat 5.6 ± 0.112 s^-1, kcat/Km(D-Xylulose) 6222 M^-1 s^-1
  D-Xylulose => D-Xylose; cofactor Mn2+; rate law Michaelis-Menten; pH 8, 35 °C; kcat 1.3 ± 0.117 s^-1, Km(D-Xylulose) 0.00043 ± 5.2e-05 M, kcat/Km(D-Xylulose) 3023 M^-1 s^-1
Streptomyces sp.: xylose isomerase (EC 5.3.1.5). Source: Kinetic and magnetic resonance studies of the mechanism of D-xylose isomerase. I. Binary and ternary complexes with manganese(II), substrates, and inhibitors (PMID 4335859).
  D-Xylose => D-Xylulose; activated by Mn2+; pH 6, 26 °C; concentration(D-Xylose) 0 to 0.06 M, Km(D-Xylose) 0.01 M
Streptomyces violaceoruber: xylose isomerase (EC 5.3.1.5), xylA (P14405). Source: Kinetic studies of Mg(2+)-, Co(2+)- and Mn(2+)-activated D-xylose isomerases (PMID 1831974).
  D-Xylose => D-Xylulose; cofactor Mg2+; rate law Michaelis-Menten; pH 8, 35 °C; kcat/Km(D-Xylose) 2563 M^-1 s^-1, kcat 8.2 ± 0.164 s^-1, concentration(D-Xylose) 0.05 to 0.25 M, Km(D-Xylose) 0.0032 ± 0.00016 M
  D-Xylose => D-Xylulose; cofactor Co2+; rate law Michaelis-Menten; pH 8, 35 °C; concentration(D-Xylose) 0.05 to 0.25 M, Km(D-Xylose) 0.0033 ± 0.000165 M, kcat/Km(D-Xylose) 1097 M^-1 s^-1, kcat 3.62 ± 0.072 s^-1
  D-Xylose => D-Xylulose; cofactor Mn2+; rate law Michaelis-Menten; pH 8, 35 °C; Km(D-Xylose) 0.0091 ± 0.000455 M, kcat/Km(D-Xylose) 263 M^-1 s^-1, concentration(D-Xylose) 0.05 to 0.25 M, kcat 2.39 ± 0.059 s^-1
  D-Xylulose => D-Xylose; cofactor Mg2+; rate law Michaelis-Menten; pH 8, 35 °C; kcat 5.3 ± 0.477 s^-1, kcat/Km(D-Xylose) 1.514e+04 M^-1 s^-1, Km(D-Xylulose) 0.00035 ± 4.2e-05 M
  D-Xylulose => D-Xylose; cofactor Co2+; rate law Michaelis-Menten; pH 8, 35 °C; kcat/Km(D-Xylose) 7083 M^-1 s^-1, kcat 8.5 ± 0.765 s^-1, Km(D-Xylulose) 0.0012 ± 0.000144 M
  D-Xylulose => D-Xylose; cofactor Mn2+; rate law Michaelis-Menten; pH 8, 35 °C; Km(D-Xylulose) 0.00059 ± 7.1e-05 M, kcat/Km(D-Xylose) 1153 M^-1 s^-1, kcat 0.68 ± 0.061 s^-1
Thermoanaerobacterium sp.: xylose isomerase (EC 5.3.1.5), P77995. Source: Purification and cloning of a thermostable xylose (glucose) isomerase with an acidic pH optimum from Thermoanaerobacterium strain JW/SL-YS 489 (PMID 8830690).
  D-Xylose => D-Xylulose; rate law Michaelis-Menten; recombinant; pH 6.5, 65 °C; Km(D-Xylose) 0.019 M, Vmax 0.0002667 katal g^-1
Thermoanaerobacterium thermosulfurigenes: xylose isomerase (EC 5.3.1.5), xylA (P19148). Source: Catalytic mechanism of xylose (glucose) isomerase from Clostridium thermosulfurogenes. Characterization of the structural gene and function of active site histidine (PMID 2229064).
  D-Xylose => D-Xylulose
Thermus thermophilus: xylose isomerase (EC 5.3.1.5), xylA (P26997). Source: Cold adaptation of xylose isomerase from Thermus thermophilus through random PCR mutagenesis. Gene cloning and protein characterization (PMID 11784309).
  D-Xylose => D-Xylulose; activated by Mn2+; rate law Michaelis-Menten; recombinant; pH 7, 60 °C; concentration(Mn2+) 0.01 M, concentration(D-Xylose) 0 to 0.7 M, Km(D-Xylose) 0.00344 ± 0.0004 M, kcat 46.6 s^-1, kcat/Km(D-Xylose) 1.36e+04 M^-1 s^-1
  D-Xylose => D-Xylulose; activated by Mn2+
  D-Xylose => D-Xylulose; activated by Mn2+; inhibited by Xylitol; rate law Competitive inhibition; recombinant; pH 7, 60 °C; Ki(Xylitol) 0.0046 M, concentration(Mn2+) 0.01 M, concentration(D-Xylose) 0.02 to 0.6 M, Km(D-Xylose) 0.00344 ± 0.0004 M
  D-Xylose => D-Xylulose; activated by Mn2+; inhibited by Xylitol